Lanosterol biosynthesis in Candida albicans (Yeast)

Class: Terpene metabolism

Sub-pathway: lanosterol from farnesyl diphosphate
Step 1 of 3: Squalene synthase ERG9, gene ERG9, UniProt P78589, EC 2.5.1.21
  2 (2E,6E)-farnesyl diphosphate + NADPH + H(+) => squalene + 2 diphosphate + NADP(+) [RHEA:32295]
  2 (2E,6E)-farnesyl diphosphate + NADH + H(+) => squalene + 2 diphosphate + NAD(+) [RHEA:32299]
  Cofactors: Mg(2+)
  Location: Endoplasmic reticulum membrane; Single-pass membrane protein. Microsome
  Function: Squalene synthase; part of the third module of ergosterol biosynthesis pathway that includes the late steps of the pathway (By similarity). ERG9 produces squalene from 2 farnesyl pyrophosphate moieties (By similarity). The third module or late pathway involves the ergosterol synthesis itself through consecutive reactions that mainly occur in the endoplasmic reticulum (ER) membrane. Firstly, the squalene synthase ERG9 catalyzes the condensation of 2 farnesyl pyrophosphate moieties to form squalene, which is the precursor of all steroids. Squalene synthase is crucial for balancing the incorporation of farnesyl diphosphate (FPP) into sterol and nonsterol isoprene synthesis. Secondly, the squalene epoxidase ERG1 catalyzes the stereospecific oxidation of squalene to (S)-2,3-epoxysqualene, which is considered to be a rate-limiting enzyme in steroid biosynthesis. Then, the lanosterol synthase ERG7 catalyzes the cyclization of (S)-2,3 oxidosqualene to lanosterol, a reaction that forms the sterol core. In the next steps, lanosterol is transformed to zymosterol through a complex process involving various demethylation, reduction and desaturation reactions. The lanosterol 14-alpha-demethylase ERG11 (also known as CYP51) catalyzes C14-demethylation of lanosterol to produce 4,4'-dimethyl cholesta-8,14,24-triene-3-beta-ol, which is critical for ergosterol biosynthesis. The C-14 reductase ERG24 reduces the C14=C15 double bond of 4,4-dimethyl-cholesta-8,14,24-trienol to produce 4,4-dimethyl-cholesta-8,24-dienol. 4,4-dimethyl-cholesta-8,24-dienol is substrate of the C-4 demethylation complex ERG25-ERG26-ERG27 in which ERG25 catalyzes the three-step monooxygenation required for the demethylation of 4,4-dimethyl and 4alpha-methylsterols, ERG26 catalyzes the oxidative decarboxylation that results in a reduction of the 3-beta-hydroxy group at the C-3 carbon to an oxo group, and ERG27 is responsible for the reduction of the keto group on the C-3. ERG28 has a role as a scaffold to help anchor ERG25, ERG26 and ERG27 to the endoplasmic reticulum and ERG29 regulates the activity of the iron-containing C4-methylsterol oxidase ERG25. Then, the sterol 24-C-methyltransferase ERG6 catalyzes the methyl transfer from S-adenosyl-methionine to the C-24 of zymosterol to form fecosterol. The C-8 sterol isomerase ERG2 catalyzes the reaction which results in unsaturation at C-7 in the B ring of sterols and thus converts fecosterol to episterol. The sterol-C5-desaturase ERG3 then catalyzes the introduction of a C-5 double bond in the B ring to produce 5-dehydroepisterol. The C-22 sterol desaturase ERG5 further converts 5-dehydroepisterol into ergosta-5,7,22,24(28)-tetraen-3beta-ol by forming the C-22(23) double bond in the sterol side chain. Finally, ergosta-5,7,22,24(28)-tetraen-3beta-ol is substrate of the C-24(28) sterol reductase ERG4 to produce ergosterol (Probable).
  Evidence for the pathway: by similarity
